PPP1R16A: innate immunity interactions
Curated in InnateDB. Organism: Homo sapiens.

- AES interacts with PPP1R16A (physical association). two hybrid, PMID 25416956
- IDO1 physically interacts with PPP1R16A (physical interaction). two hybrid, PMID 16169070